hsa-miR-6828-5p
Homo sapiens, miRTarBase

Content: experimentally tested microRNA to target interactions; genes are those of the organism named

Weak evidence from HITS-CLIP, PMID 19536157 (7):
- STAC (SH3 and cysteine rich domain)
- SPAG16 (sperm associated antigen 16)
- PAX1 (paired box 1)
- TRMT5 (tRNA methyltransferase 5)
- RPS24 (ribosomal protein S24)
- TBC1D13 (TBC1 domain family member 13)
- TMEM151A (transmembrane protein 151A)

Weak evidence from HITS-CLIP, PMID 23313552 (9):
ABHD14A-ACY1, ACY1, ALPI, ANKRD13A, ATP1B3, CRTC3, NR4A3, SLC35D2, USP37

Weak evidence from HITS-CLIP, PMID 23824327 (12):
- TRIM66 (tripartite motif containing 66)
- SPATA13 (spermatogenesis associated 13)
- SOX17 (SRY-box transcription factor 17)
- C8orf82 (chromosome 8 open reading frame 82)
- PRKCA (protein kinase C alpha)
- SMUG1 (single-strand-selective monofunctional uracil-DNA glycosylase 1)
- TYW3 (tRNA-yW synthesizing protein 3 homolog)
- FBXO36 (F-box protein 36)
- ZNF442 (zinc finger protein 442)
- EPB41 (erythrocyte membrane protein band 4.1)
- R3HDM2 (R3H domain containing 2)
- BGN (biglycan)

Weak evidence from HITS-CLIP, PMID 27418678 (2):
- CASTOR2 (cytosolic arginine sensor for mTORC1 subunit 2)
- LANCL3 (LanC like family member 3)

Weak evidence from HITS-CLIP, PMID 28735896 (3):
CYP46A1, NCS1, MARVELD1

Weak evidence from PAR-CLIP, PMID 20371350 (23):
- ACTR2 (actin related protein 2)
- AGO4 (argonaute RISC component 4)
- AHNAK2 (AHNAK nucleoprotein 2)
- BCL7A (BAF chromatin remodeling complex subunit BCL7A)
- C11orf24 (chromosome 11 open reading frame 24)
- CHORDC1 (cysteine and histidine rich domain containing 1)
- CORO1C (coronin 1C)
- DCAF17 (DDB1 and CUL4 associated factor 17)
- ENTPD1 (ectonucleoside triphosphate diphosphohydrolase 1)
- FOXO3 (forkhead box O3)
- GRWD1 (glutamate rich WD repeat containing 1)
- GSKIP (GSK3B interacting protein)
- LIN7C (lin-7 cell polarity scaffold C)
- NCKAP1 (NCK associated protein 1)
- PODXL (podocalyxin like)
- PPP2CA (protein phosphatase 2 catalytic subunit alpha)
- RRP7A (ribosomal RNA processing 7 homolog A)
- SLC7A1 (solute carrier family 7 member 1)
- TIMM8A (translocase of inner mitochondrial membrane 8A)
- TOP6BL (TOP6B like initiator of meiotic double strand breaks)
- ZMYND11 (zinc finger MYND-type containing 11)
- ZNF391 (zinc finger protein 391)
- ZNF678 (zinc finger protein 678)

Weak evidence from PAR-CLIP, PMID 21572407 (8):
- ARIH1 (ariadne RBR E3 ubiquitin protein ligase 1)
- BAZ2A (bromodomain adjacent to zinc finger domain 2A)
- KMT2D (lysine methyltransferase 2D)
- OSCAR (osteoclast associated Ig-like receptor)
- PIP4K2C (phosphatidylinositol-5-phosphate 4-kinase type 2 gamma)
- TAF6 (TATA-box binding protein associated factor 6)
- TMCC1 (transmembrane and coiled-coil domain family 1)
- TRIM2 (tripartite motif containing 2)

Weak evidence from PAR-CLIP, PMID 22012620 (7):
EPHX4, HOXA13, MKKS, MTCL3, ZNF331, ZNF585B, ZNF853

Weak evidence from PAR-CLIP, PMID 22100165 (3):
TAF8, ZBTB4, ZNF646

Weak evidence from PAR-CLIP, PMID 23446348 (14):
GABARAPL1, GDI1, SRSF4, VGLL4, BUB3, OGT, GPATCH8, MCTS1, SLC24A4, TUBB2A, BCL2L13, DLC1, H3C12, LUZP1

Weak evidence from PAR-CLIP, PMID 23592263 (31):
AIDA, ASAH2, UCK1, PACSIN1, SSRP1, BBC3, MITF, GNL1, EIF4H, ERGIC2, ABT1, SETD5, TXLNA, PLAGL2, XPO4, PIGP, M6PR, CBX4, DDX39B, GPR35, SRP14, YWHAZ, ABHD2, SAMD10, WDTC1,
C8orf58, CCDC6, CCND2, GPRASP3, PHF19, UCK2

Weak evidence from PAR-CLIP, PMID 24398324 (4):
SYPL1, KIF5B, HSPB8, VAV3

Weak evidence from PAR-CLIP, PMID 26701625 (13):
AP3S2, SLC7A5, ZBTB46, MLEC, REXO1, POLR2E, CHP1, PLXNB1, FGF19, PHACTR4, MIDN, ARPIN-AP3S2, FMNL3

Weak evidence from PAR-CLIP, PMID 27292025 (13):
- MCM9 (minichromosome maintenance 9 homologous recombination repair factor)
- BMP8A (bone morphogenetic protein 8a)
- SLC12A8 (solute carrier family 12 member 8)
- PPP1R16B (protein phosphatase 1 regulatory subunit 16B)
- TXNDC15 (thioredoxin domain containing 15)
- RPL23A (ribosomal protein L23a)
- HNRNPDL (heterogeneous nuclear ribonucleoprotein D like)
- MEAF6 (MYST/Esa1 associated factor 6)
- RILPL1 (Rab interacting lysosomal protein like 1)
- WFDC8 (WAP four-disulfide core domain 8)
- SLC30A7 (solute carrier family 30 member 7)
- SRSF7 (serine and arginine rich splicing factor 7)
- MYOM2 (myomesin 2)
